methyl phenylphosphonate
Homo sapiens, Comparative Toxicogenomics Database, MeSH C023028

Methyl phenylphosphonate analog results in increased expression of mRNA:
- NR1I3 (PMID 22310298)
